Organism: Homo sapiens

Regulation collected from pathway and interaction resources:
- AR (Androgen receptor) regulates transcription of [this gene product] [HTRIdb; PMID 20610535]
- FOXP3 (Forkhead box protein P3) regulates transcription of [this gene product] [HTRIdb; PMID 20554955]
- hsa-miR-193;hsa-miR-193a targets the mRNA of [this gene product] [miRTarBase; PMID 32978367]
- Binding partners, no direction known: CEP126 [HPRD, SPIKE; PMID 16169070, 17145710]; CRMP1 [HPRD, SPIKE; PMID 16169070]; DLG1 [HPRD, InnateDB; PMID 11440998]; DLG4 [HPRD, InnateDB; PMID 11440998]; ERBIN [HPRD, InnateDB; PMID 11440998]

Intercellular roles and location: intracellular

Target: LRRC1
Identifier: Q9BTT6
Protein name: Leucine-rich repeat-containing protein 1